Reaction: 1,2-Diacyl-sn-glycerol(20:5(5Z,8Z,11Z,14Z,17Z)/14:0) (MNXM1091562) + ATP (MNXM3) = 1-5,8,11,14,17-eicosapentaenoyl-2-tetradecanoyl-sn-glycerol-3-phosphate (MNXM1093572) + ADP (MNXM40333)
Not balanced or not checked.
Compounds:
- 1,2-Diacyl-sn-glycerol(20:5(5Z,8Z,11Z,14Z,17Z)/14:0) (MNXM1091562; biggM:12dgr205n3140)
- ATP (MNXM3; chebi:30616), C10H12N5O13P3, charge -4, SMILES NC1=NC=NC2=C1N=CN2[C@@H]1O[C@H](COP(=O)([O-])OP(=O)([O-])OP(=O)([O-])[O-])[C@@H](O)[C@H]1O
- 1-5,8,11,14,17-eicosapentaenoyl-2-tetradecanoyl-sn-glycerol-3-phosphate (MNXM1093572; biggM:pa205n3140)
- ADP (MNXM40333; chebi:456216), C10H12N5O10P2, charge -3, SMILES NC1=NC=NC2=C1N=CN2[C@@H]1O[C@H](COP(=O)([O-])OP(=O)([O-])[O-])[C@@H](O)[C@H]1O

The same reaction in each source database:
- BiGG: ADP C10H12N5O10P2 + H+ + 1-5,8,11,14,17-eicosapentaenoyl-2-tetradecanoyl-sn-glycerol-3-phosphate = ATP C10H12N5O13P3 + 1,2-Diacyl-sn-glycerol(20:5(5Z,8Z,11Z,14Z,17Z)/14:0)

Names: Diacylglycerol kinase(20:5(5Z,8Z,11Z,14Z,17Z)/14:0)

Source identifiers: BiGG DAGK_EPA_MYRS_c
MetaNetX MNXR155597
